Pathway: dimethylallyl diphosphate biosynthesis
Organism: Listeria monocytogenes serovar 1/2a (strain ATCC BAA-679 / EGD-e)

Class: Isoprenoid biosynthesis

Sub-pathway: dimethylallyl diphosphate from (2E)-4-hydroxy-3-methylbutenyl diphosphate
Step 1 of 1: 4-hydroxy-3-methylbut-2-enyl diphosphate reductase, gene ispH (lmo1451), UniProt P58676, EC 1.17.7.4
  isopentenyl diphosphate + 2 oxidized [2Fe-2S]-[ferredoxin] + H2O = (2E)-4-hydroxy-3-methylbut-2-enyl diphosphate + 2 reduced [2Fe-2S]-[ferredoxin] + 2 H(+) [RHEA:24488]
  dimethylallyl diphosphate + 2 oxidized [2Fe-2S]-[ferredoxin] + H2O = (2E)-4-hydroxy-3-methylbut-2-enyl diphosphate + 2 reduced [2Fe-2S]-[ferredoxin] + 2 H(+) [RHEA:24825]
  Cofactors: [4Fe-4S] cluster
  Evidence for the pathway: by sequence model
